trefoil factors initiate mucosal healing

Organism: Homo sapiens
Source: BioCarta (as imported by the Pathway Interaction Database) tffpathway

Outcomes:
- protein ubiquitination: positive regulators: IKKs {active}
- apoptosis: positive regulators: Caspase 7 (active) (CASP7)
- apoptosis: positive regulators: Caspase 6 (active) (CASP6)
- apoptosis: positive regulators: Caspase 3 (active) (CASP3)
- cell-cell adhesion: inhibitors (-): TFFs

Steps (the source gives no order; links and order are inferred where one step's product is used by another):

(1) Transport
Inputs: NF-kappa-B {form 2} [cytoplasm]
Outputs: NF-kappa-B {form 2} [nucleus]
Where:
  NF-kappa-B {form 2} = complex of p50, RELA
Next: step 3, step 2, apoptosis

(2) Gene expression
Product: TFFs
Location: extracellular region
Positive regulators: NF-kappa-B {form 2} [nucleus]
Where:
  TFFs = any of TFF3, TFF2, TFF1
Next: step 17, step 5, cell-cell adhesion

(3) Gene expression
Product: MUC2
Location: extracellular region
Positive regulators: NF-kappa-B {form 2} [nucleus]

(4) Transport
Inputs: TFFs [cytoplasm]
Outputs: TFFs [extracellular region]
Next: step 17, step 5, cell-cell adhesion

(5) Complex assembly
Inputs: ErbB1/ERBB2 + TFFs [extracellular region]
Outputs: TFFs/ErbB1/ERBB2
Where:
  ErbB1/ERBB2 = complex of ERBB2, ERBB1 (EGFR)
  TFFs/ErbB1/ERBB2 = complex of ERBB2, TFFs, ERBB1 (EGFR)
Next: step 16, step 6

(6)
Inputs: SHC/GRB2/SOS-1
Outputs: SHC/GRB2/SOS-1 {active}
Catalysed by: TFFs/ErbB1/ERBB2
Where:
  SHC/GRB2/SOS-1 = complex of GRB2, SHC (SHC1), Sos1
  SHC/GRB2/SOS-1 {active} = complex of GRB2, SHC (SHC1), Sos1
Next: step 7

(7)
Inputs: RAS (HRAS) + gtp
Outputs: RAS (HRAS) {active} + guanosine diphosphate
Catalysed by: SHC/GRB2/SOS-1 {active}
Next: step 8

(8)
Inputs: RAF1
Outputs: RAF1 {active}
Catalysed by: RAS (HRAS) {active}
Next: step 9

(9)
Inputs: MEK2 (MAP2K2) + MEK1 (MAP2K1)
Outputs: MEK1 (MAP2K1) {active} + MEK2 (MAP2K2) {active}
Catalysed by: RAF1 {active}
Next: step 10

(10)
Inputs: ERK1 (MAPK3) + ERK2 (MAPK1)
Outputs: ERK1 (MAPK3) {active} [cytoplasm] + ERK2 (MAPK1) {active} [cytoplasm]
Catalysed by: MEK1 (MAP2K1) {active} | MEK2 (MAP2K2) {active}
Next: step 11, step 13

(11)
Inputs: ARHA (RHOA)
Outputs: ARHA (RHOA) {active}
Catalysed by: ERK1 (MAPK3) {active} [cytoplasm] | ERK2 (MAPK1) {active} [cytoplasm]
Next: step 12

(12)
Inputs: ERK1 (MAPK3) + ERK2 (MAPK1)
Outputs: ERK1 (MAPK3) {active} [cytoplasm] + ERK2 (MAPK1) {active} [cytoplasm]
Catalysed by: ARHA (RHOA) {active}
Next: step 11, step 13

(13) Transport
Inputs: ERK1 (MAPK3) {active} [cytoplasm] + ERK2 (MAPK1) {active} [cytoplasm]
Outputs: ERK2 (MAPK1) {active} [nucleus] + ERK1 (MAPK3) {active} [nucleus]
Next: step 14

(14)
Inputs: p90RSK (RPS6KA1)
Outputs: p90RSK (RPS6KA1) {active}
Location: nucleus
Catalysed by: ERK1 (MAPK3) {active} | ERK2 (MAPK1) {active}
Next: step 15

(15)
Inputs: IKKs
Outputs: IKKs {active}
Catalysed by: p90RSK (RPS6KA1) {active} [nucleus]
Where:
  IKKs = any of IKK-beta (IKBKB), IKK-alpha (CHUK), IKK3 (IKBKG)
  IKKs {active} = any of IKK-beta (IKBKB), IKK-alpha (CHUK), IKK3 (IKBKG)
Next: protein ubiquitination

(16)
Inputs: beta-catenin (CTNNB1)
Outputs: beta-catenin (CTNNB1) {active}
Catalysed by: TFFs/ErbB1/ERBB2

(17) Complex assembly
Inputs: GH (GH1) [extracellular region] + GH R (GHR)
Outputs: GH/GH R
Catalysed by: TFFs [extracellular region]
Where:
  GH/GH R = complex of GH (GH1), GH R (GHR)
Next: step 18

(18)
Inputs: PI3K
Outputs: PI3K {active}
Catalysed by: GH/GH R
Where:
  PI3K = complex of PI3K regulatory subunit polypeptide 1 (PIK3R1), phosphatidylinositol-4,5-bisphosphate 3-kinase (PIK3CA)
  PI3K {active} = complex of PI3K regulatory subunit polypeptide 1 (PIK3R1), phosphatidylinositol-4,5-bisphosphate 3-kinase (PIK3CA)
Next: step 19

(19)
Inputs: PIP2
Outputs: PIP3
Catalysed by: PI3K {active}
Next: step 20

(20)
Inputs: PDK-1 (PDPK1)
Outputs: PDK-1 (PDPK1) {active}
Catalysed by: PIP3
Next: step 21

(21)
Inputs: AKT (AKT1)
Outputs: AKT (AKT1) {active}
Catalysed by: PDK-1 (PDPK1) {active}
Next: step 22, apoptosis

(22)
Inputs: BAD
Outputs: BAD {inactive}
Catalysed by: AKT (AKT1) {active}

(23) Transport
Inputs: cytochrome C (CYCS)
Outputs: cytochrome C (CYCS) [cytoplasm]
Catalysed by: BAD
Next: step 24

(24)
Inputs: Apaf-1/Caspase 9
Outputs: Apaf-1/Caspase 9 {active}
Catalysed by: cytochrome C (CYCS) [cytoplasm]
Where:
  Apaf-1/Caspase 9 = complex of Caspase 9 (CASP9), Apaf-1 (APAF1)
  Apaf-1/Caspase 9 {active} = complex of Caspase 9 (CASP9), Apaf-1 (APAF1)
Next: step 25, step 26, step 27

(25)
Inputs: Caspase 7 (CASP7)
Outputs: Caspase 7 (active) (CASP7)
Catalysed by: Apaf-1/Caspase 9 {active}
Next: apoptosis

(26)
Inputs: Caspase 6 (CASP6)
Outputs: Caspase 6 (active) (CASP6)
Catalysed by: Apaf-1/Caspase 9 {active}
Next: apoptosis

(27)
Inputs: Caspase 3 (CASP3)
Outputs: Caspase 3 (active) (CASP3)
Catalysed by: Apaf-1/Caspase 9 {active}
Next: apoptosis

Participating genes (35): AKT1, APAF1, BAD, CASP3, CASP6, CASP7, CASP9, CHUK, CTNNB1, CYCS, EGFR, ERBB2, GH1, GHR, GRB2, HRAS, IKBKB, IKBKG, MAP2K1, MAP2K2, MAPK1, MAPK3, MUC2, PDPK1, PIK3CA, PIK3R1, RAF1, RELA, RHOA, RPS6KA1, SHC1, SOS1, TFF1, TFF2, TFF3